Dual roles of endothelial FGF-2–FGFR1–PDGF-BB and perivascular FGF-2–FGFR2–PDGFRB signaling pathways in tumor vascular remodeling
Dual roles of endothelial FGF-2–FGFR1–PDGF-BB and perivascular FGF-2–FGFR2–PDGFRβ signaling pathways in tumor vascular remodeling. Kayoko Hosaka, et al. Cell Discov. 2018;4:3. PMC5798893, F7

a In healthy vasculatures, angiogenic endothelial cell-derived PDGF-BB promotes pericyte recruitment. b In FGF-2+ tumors, tumor-derived FGF-2 stimulates endothelial PDGF-BB and PDGF-DD production through the FGFR1 signaling pathway. In addition to endothelial function, FGF-2 stimulates pericyte proliferation and migration through the direct pericyte effect on the FGFR-2 signaling and indirect mechanism by sensitizing PDGFRβ signaling on pericytes. c The FGF-2-FGFR1 endothelial and FGF-2-FGFR2 pericyte signaling pathways in vascular remodeling. EC, endothelial cell; PC, pericyte; TC, tumor cell

Possible Homo sapiens genes, matched automatically to the figure's text: FGF2, FGFR1, FGFR2, PDGFRA, PDGFRB, PC
